MNXR206978: reaction in the MetaNetX namespace

Reaction: PMF (MNXM01) [side 1] + Threonyl-Isoleucyl-Arginine (MNXM1560772) [side 1] = PMF (MNXM01) [side 2] + Threonyl-Isoleucyl-Arginine (MNXM1560772) [side 2]
Mass and charge balanced. Transport between compartments.
Compounds:
- PMF (MNXM01; mnx:PMF), H, charge 1, SMILES [H+]
- Threonyl-Isoleucyl-Arginine (MNXM1560772; vmhM:thrilearg), C16H33N6O5, charge 1, SMILES [H]/N=C(\N)NCCCC(N=C(O)C(N=C(O)C([NH3+])C(C)O)C(C)CC)C(=O)O

The same reaction in each source database:
- VMH THRILEARGt: h [extracellular] + Threonyl-Isoleucyl-Arginine [extracellular] => h [cytosol] + Threonyl-Isoleucyl-Arginine [cytosol]
